Curated lipid reactions of one Mus musculus enzyme (SwissLipids):

1. O2 + (5Z,8Z,11Z,14Z)-eicosatetraenoate => 12(S)-HPETE (RHEA:10429)
2. O2 + (5Z,8Z,11Z,14Z)-eicosatetraenoate => 15(S)-HPETE (RHEA:16870)
3. (9Z,12Z)-octadecadienoate + O2 => (13S)-hydroperoxy-(9Z,11E)-octadecadienoate (RHEA:22781)

The entry described above is Alox15 (Polyunsaturated fatty acid lipoxygenase ALOX15, P39654), Mus musculus.